Pathway: selenocysteinyl-tRNA(Sec) biosynthesis
Organism: Xylella fastidiosa (strain M23)

Class: Aminoacyl-tRNA biosynthesis

Sub-pathway: L-seryl-tRNA(Sec) from L-serine and tRNA(Sec)
Step 1 of 1: Serine--tRNA ligase, gene serS (XfasM23_1402), UniProt B2I631, EC 6.1.1.11
  tRNA(Ser) + L-serine + ATP = L-seryl-tRNA(Ser) + AMP + diphosphate + H(+) [RHEA:12292]
  tRNA(Sec) + L-serine + ATP = L-seryl-tRNA(Sec) + AMP + diphosphate + H(+) [RHEA:42580]
  Location: Cytoplasm
  Function: Catalyzes the attachment of serine to tRNA(Ser). Is also able to aminoacylate tRNA(Sec) with serine, to form the misacylated tRNA L-seryl-tRNA(Sec), which will be further converted into selenocysteinyl-tRNA(Sec).
  Evidence for the pathway: by sequence model
